Candidate Homo sapiens genes, from OCR of the figure and alias matching: ADCY10, ADCY4, ADCY9, AKR1B10, CRP, ADCY5, ADCY1, ADCY3, THRA, ADCY8, ADCY6, THRB, ADCY7, ADCY2

Caption: (A) The Wsp signal transduction pathway. A TCS used by the Wsp system consists of WspE, a CheA-CheY hybrid, and WspR containing a N-terminal REC domain followed by a GGDEF module with diguanylate cyclase activity. WspR produces c-di-GMP, which in turn promotes biofilm formation in P. aeruginosa. (B) The Chp signal transduction pathway. Two CheY homologs PilH and PilG differentially regulate the activity of an adenylate cyclase (AC), which produces cAMP to control virulence via Vfr, a transcription factor belonging to the cAMP receptor protein (CRP) family. The novel kinase ChpA contains nine predicted phosphorylatable sites, including six conserved histidines located in Hpt domains, and another two located in Hpt-like domains where the conserved histidines are substutituted with a threonine and a serine, respectively.
Paper: Chemosensory Signaling Systems That Control Bacterial Survival. Kuang He, et al. Trends Microbiol. ;22(7):389-398. PMC4273944, F5
Pathway figure: The Wsp signal transduction pathway
